Organism: Salmonella newport (strain SL254)

Member: Phosphate acyltransferase, gene plsX (SNSL254_A1290), UniProt B4T324, EC 2.3.1.274
  a fatty acyl-[ACP] + phosphate = an acyl phosphate + holo-[ACP] [RHEA:42292]
  Location: Cytoplasm
  Evidence for the pathway: by sequence model
Member: Glycerol-3-phosphate acyltransferase, gene plsY (SNSL254_A3467), UniProt B4T677, EC 2.3.1.15, 2.3.1.n5
  sn-glycerol 3-phosphate + an acyl-CoA = a 1-acyl-sn-glycero-3-phosphate + CoA [RHEA:15325]
  a fatty acyl-[ACP] + sn-glycerol 3-phosphate = a 1-acyl-sn-glycero-3-phosphate + holo-[ACP] [RHEA:42300]
  Location: Cell inner membrane; Multi-pass membrane protein
  Function: Catalyzes the transfer of an acyl group from acyl-ACP to glycerol-3-phosphate (G3P) to form lysophosphatidic acid (LPA). This enzyme can also utilize acyl-CoA as fatty acyl donor, but not acyl-PO(4).
  Evidence for the pathway: by sequence model

Pathway: phospholipid metabolism (lipid metabolism) in Salmonella newport (strain SL254).
